Reaction: UDPglucose + 3-Methyl-3-buten-1-ol <-> UDP + 3-Methyl-3-butenyl beta-D-glucoside (SABIO-RK)
MetaNetX Reaction: MNXR144401

Sorghum bicolor: cyanohydrin beta-glucosyltransferase (EC 2.4.1.85), UGT85B1 (Q9SBL1). Source: The in vitro substrate regiospecificity of recombinant UGT85B1, the cyanohydrin glucosyltransferase from Sorghum bicolor (PMID 12946413).
  UDPglucose + 3-Methyl-3-buten-1-ol => UDP + 3-Methyl-3-butenyl beta-D-glucoside; rate law Michaelis-Menten; recombinant; pH 7.5, 30 °C; concentration(unknown compound) 0.0021 mg/ml, kcat/Km(3-Methyl-3-buten-1-ol) 100 M^-1 s^-1, Km(3-Methyl-3-buten-1-ol) 0.00069 M, concentration(UDPglucose) 0.0002 M, kcat 0.07 s^-1